Tetraacyldisaccharide 4'-kinase (gene LPXK, UniProt Q5PGH1, HMDBP13717); also called Lipid A 4'-kinase

Organism: Salmonella enterica subsp. enterica serovar Paratyphi A str. ATCC 9150
EC: 2.7.1.130
Specific function: Transfers the gamma-phosphate of ATP to the 4'-position of a tetraacyldisaccharide 1-phosphate intermediate (termed DS-1-P) to form tetraacyldisaccharide 1,4'-bis-phosphate (lipid IVA).
Domains: LpxK (PF02606)

Pathways:
lipid IV(A) biosynthesis; Lipopolysaccharide biosynthesis (map00540)

Associated metabolites:
Lipid IVA

Gene Ontology:
Biological process: lipid A biosynthetic process
Molecular function: ATP binding; tetraacyldisaccharide 4'-kinase activity

References:
PMID 15531882